Organism: Homo sapiens
Cofactors: 8 Magnesium
EC: 2.4.2.8
Copies in the complex: 4

Function:
Converts guanine to guanosine monophosphate, and hypoxanthine to inosine monophosphate. Transfers the 5-phosphoribosyl group from 5-phosphoribosylpyrophosphate onto the purine. Plays a central role in the generation of purine nucleotides through the purine salvage pathway.

Reactions catalysed:
Guanosine monophosphate + Pyrophosphate <=> Guanine + Phosphoribosyl pyrophosphate
Xanthylic acid + Pyrophosphate <=> Xanthine + Phosphoribosyl pyrophosphate
Inosinic acid + Pyrophosphate <=> Hypoxanthine + Phosphoribosyl pyrophosphate
Mercaptopurine + Phosphoribosyl pyrophosphate => 6-Thioinosine-5'-monophosphate
Thioguanine + Phosphoribosyl pyrophosphate => 6-Thioguanosine monophosphate + Pyrophosphate

Enzyme or complex: Hypoxanthine-guanine phosphoribosyltransferase (HPRT1, UniProt P00492)